Itgb7 (MGI:MGI:96616)
GO-CAM causal activity model. Organism: Mus musculus.

Annotated activities:
- Itgb7 acts causally upstream of or within T cell migration (occurs in alimentary system lamina propria) [PMID 23661644]
- Itgb7 acts causally upstream of or within leukocyte migration [PMID 15484189]
- Itgb7 acts causally upstream of or within T cell migration (occurs in large intestine) [PMID 23661644]
Other statements:
- Itgb7 (part of signaling receptor complex) [PMID 23382219]